MNXR150216: trypanothione:hydroperoxide oxidoreductase

Reaction: trypanothione disulfide + ROH + H2O = trypanothione + ROOH
Not balanced or not checked.
Compounds:
- trypanothione disulfide (MNXM1102251; chebi:58661), C27H48N9O10S2, charge 1, SMILES [NH3+][C@@H](CCC(=O)N[C@H]1CSSC[C@H](NC(=O)CC[C@H]([NH3+])C(=O)[O-])C(=O)NCC(=O)NCCC[NH2+]CCCCNC(=O)CNC1=O)C(=O)[O-]
- ROH (MNXM162349; keggC:C01335), H4O*, charge 0, SMILES [H]O[*]([H])([H])[H]
- H2O (WATER; mnx:WATER), H2O, charge 0, SMILES [H]O[H]
- trypanothione (MNXM1596; chebi:58290), C27H50N9O10S2, charge 1, SMILES [NH3+][C@@H](CCC(=O)N[C@@H](CS)C(=O)NCC(=O)NCCCC[NH2+]CCCNC(=O)CNC(=O)[C@H](CS)NC(=O)CC[C@H]([NH3+])C(=O)[O-])C(=O)[O-]
- ROOH (MNXM730050; keggC:C15498), H4O2*, charge 0, SMILES [H]OO[*]([H])([H])[H]
EC numbers: 1.11.1.-

The same reaction in each source database:
- KEGG R08362 (trypanothione:hydroperoxide oxidoreductase): Trypanothione + ROOH <=> Trypanothione disulfide + H2O + ROH
